Pathway figure: The reconstructed pathway of the sucrose synthesis process in cassava presented on the SmartDraw platform
Paper: Starch biosynthesis in cassava: a genome-based pathway reconstruction and its exploitation in data integration. Treenut Saithong, et al. BMC Syst Biol. 2013;7:75-75. PMC3847483, F3

Caption: The reconstructed pathway of the sucrose synthesis process in cassava presented on the SmartDraw platform. The number in the orange boxes denotes the EC number of the enzymes which is possibly a product of the genes below, denoted as the 12-digit ID. The colored dots beside each gene ID indicate the plant templates from which the genes were annotated: green – Arabidopsis, red – maize, pink – rice, violet – castor bean, and orange – potato. The background colors of the dots represent the matching quality of the sequence alignment: highest in yellow to lower in blue and the lowest in white. The following two columns describe the match (MS) and conservation (CS) scores, respectively.
